# L-Propargylglycine + L-Glutamate <=> gamma-L-Glutamyl-L-propargylglycine
KEGG reaction R12410

Equation
L-Propargylglycine + L-Glutamate <=> gamma-L-Glutamyl-L-propargylglycine

Compounds
* L-Glutamate (C00025, C5H9NO4)
* L-Propargylglycine (C22138, C5H7NO2)
* gamma-L-Glutamyl-L-propargylglycine (C22139, C10H14N2O5)

Substrate-product pairs
* L-Propargylglycine / gamma-L-Glutamyl-L-propargylglycine (RC00064)
* L-Glutamate / gamma-L-Glutamyl-L-propargylglycine (RC00090)

Pathways
* Biosynthesis of various other secondary metabolites (map00997)
* Metabolic pathways (map01100)
* Biosynthesis of secondary metabolites (map01110)

Modules
* Ethynylserine biosynthesis, lysine => ethynylserine (M00906)

Enzymes
* (EC 6.3.2.-)

Orthologs
* L-propargylglycine--L-glutamate ligase (besA, K23672)

Comment
* unclear reaction

Cross-references
* RHEA: 59899
